Schematic showing the details of the estrogen pathway
Articular cartilage chondrocytes express aromatase and use enzymes involved in estrogen metabolism. Martin Schicht, et al. Arthritis Res Ther. 2014;16(2):R93-R93. PMC4060203, F1

Schematic showing the details of the estrogen pathway. Androstenedione and testosterone are converted to estrone (E1) and 17β-estradiol (E2) by aromatase, also named CYP19A1, as the key enzyme of estrogen biosynthesis. Aromatase can be inhibited by letrozole, resulting in blocked synthesis of the estrogens E1 and E2. By contrast, cytochrome P4501A1 (CYP1A1), as an enzyme involved in estrogen catabolism, converts estrone into the hydroxylated catechol estrogen 2-OH-E1. 2-OH-E2: 2-hydroxyestradiol; 4-OH-E1: 4-hydroxyestrone; 4-OH-E2: 4-hydroxyestradiol; COMT: Catechol-O-methyltransferase; DHEA: Dehydroepiandrosterone; ER: Estrogen receptor; HSD3B1: hydroxysteroid 3β-dehydrogenase 1. The diagram is modified from a figure published previously by Dumas and Diorio [].

Candidate Homo sapiens genes, from OCR of the figure and alias matching: CYP17A1, HSD3B1, CYP19A1, COMT, HSD17B1
